Klf1: innate immunity interactions
Curated in InnateDB. Organism: Mus musculus.

- Pias3 interacts with Klf1 (physical association). anti bait coimmunoprecipitation, erythroid progenitor cell, erythroleukemia cell line, PMID 25713074